Arbutamine hydrochloride (USAN)
KEGG drug D02976
Also called: Genesa (TN)

Properties
Formula: C18H23NO4. HCl
Exact mass: 353.1394
Mol weight: 353.84

Efficacy
Cardiotonic, beta-Adrenergic receptor agonist

Targets
ADRB

Pathways of the targets
Calcium signaling pathway (hsa04020)
cGMP-PKG signaling pathway (hsa04022)
cAMP signaling pathway (hsa04024)
Neuroactive ligand-receptor interaction (hsa04080)
Adrenergic signaling in cardiomyocytes (hsa04261)

Interactions
Drug interaction

Class
Cardiovascular agent
DG01703  Cardiotonic
DG01699  Catecholamine cardiotonic
DG01456  Adrenergic receptor agonist
DG01455  beta-Adrenergic receptor agonist
DG01951  Catecholamine adrenergic receptor agonist

Classification
Anatomical Therapeutic Chemical (ATC) classification > C CARDIOVASCULAR SYSTEM > C01 CARDIAC THERAPY > C01C CARDIAC STIMULANTS EXCL. CARDIAC GLYCOSIDES > C01CA Adrenergic and dopaminergic agents > C01CA22 Arbutamine
Drug groups > Cardiovascular agent > DG01703  Cardiotonic > DG01699  Catecholamine cardiotonic
Drug groups > Cardiovascular agent > DG01456  Adrenergic receptor agonist > DG01455  beta-Adrenergic receptor agonist
Drug groups > Cardiovascular agent > DG01951  Catecholamine adrenergic receptor agonist
Target-based classification of drugs > G Protein-coupled receptors > Rhodopsin family > Adrenaline > ADRB

Comment
Catecholamine derivative
ATC code: C01CA22

Cross-references
CAS: 125251-66-3
PubChem: 17397133
ChEBI: 50580
LigandBox: D02976
